Pathway figure: Hypothetical model of how Str1 may affect cellular behavior via the Beta-catenin/LEF signal transduction pathway
Paper: The matrix metalloproteinase stromelysin-1 acts as a natural mammary tumor promoter. Mark D Sternlicht, et al. Oncogene. ;19(8):1102-1113. PMC2933206, Figure 7
Candidate Homo sapiens genes, from OCR of the figure and alias matching: CDH1, WG, CTNNB1, APC, CCND1, HLA-DRB1

Caption: A hypothetical model of how Str1 may affect cellular behavior via the β-catenin/LEF signal transduction pathway. Following E-cadherin cleavage by Str1 or another metalloproteinase, free cytosolic β-catenin pools are increased. In the absence of Wnt signaling, glycogen synthase kinase 3β (GST-3β) phosphorylates β-catenin, thus targeting it for association with the adenomatous polyposis coli (APC) gene product and axin, ubiquitination, and proteosomal degradation. Alternatively, unphosphorylated β-catenin enters the nucleus where it interacts with LEF/TCF transcription factors, thus regulating the transcription of genes containing functional LEF recognition sites. A number of potential target genes are shown, although only c-myc, cyclin-D1 and matrilysin (MMP-7) have been so far shown to respond to β-catenin/LEF transactivation. Molecules indicated in red have been shown to play a causal role in cancer development. Frz, Frizzled family Wnt/Wg receptor; Dsh, Disheveled family or other GSK inhibitor; Wg, Wingless; ms, mouse
